RHEA:30699: beta-alanine--2-oxoglutarate transaminase

Enzyme classification: EC 2.6.1.120, beta-alanine--2-oxoglutarate transaminase
Equation: beta-alanine + 2-oxoglutarate = 3-oxopropanoate + L-glutamate
Left side:
- beta-alanine [β-alanine zwitterion]: CHEBI:57966; formula C3H7NO2, charge 0; SMILES [NH3+]CCC(=O)[O-]
- 2-oxoglutarate [2-oxoglutarate(2−)]: CHEBI:16810; formula C5H4O5, charge -2; SMILES O=C([O-])CCC(=O)C(=O)[O-]
Right side:
- 3-oxopropanoate: CHEBI:33190; formula C3H3O3, charge -1; SMILES O=CCC(=O)[O-]
- L-glutamate [L-glutamate(1−)]: CHEBI:29985; formula C5H8NO4, charge -1; SMILES [NH3+][C@@H](CCC(=O)[O-])C(=O)[O-]
Reaction SMILES (left to right): [NH3+]CCC(=O)[O-].O=C([O-])CCC(=O)C(=O)[O-]>>[H]C(=O)CC(=O)[O-].[NH3+][C@@H](CCC(=O)[O-])C(=O)[O-]
Status: approved, chemically balanced.
Cross-references: KEGG R00908; MetaCyc RXN-2901

Literature: PMID:3085724, PMID:31455636
